An enzyme

[Reaction]
  (1) (S)-piperidine-2-carboxamide + H2O = (S)-piperidine-2-carboxylate + NH3
  (2) L-prolinamide + H2O = L-proline + NH3

[Reactions in KEGG]
  (S)-Piperazine-2-carboxamide + H2O <=> (S)-Piperazine-2-carboxylate + Ammonia (R09649)
  (S)-Piperidine-2-carboxamide + H2O <=> L-Pipecolate + Ammonia (R09680)
  L-Prolinamide + H2O <=> L-Proline + Ammonia (R09650)

[Substrates]
  (S)-piperidine-2-carboxamide; H2O; L-prolinamide

[Products]
  (S)-piperidine-2-carboxylate; NH3; L-proline

The enzyme described above: L-proline amide hydrolase
EC 3.5.1.101
Class: Hydrolases > Acting on carbon-nitrogen bonds, other than peptide bonds > In linear amides
Systematic name: (S)-piperidine-2-carboxamide amidohydrolase
Also called: S-stereoselective piperazine-2-tert-butylcarboxamide hydrolase; LaaA; L-amino acid amidase

[Orthologs]
  L-proline amide hydrolase (laaA, K18457)

[History]
  EC 3.5.1.101 created 2009

[References]
  Komeda H et al. S-stereoselective piperazine-2-tert-butylcarboxamide hydrolase from Pseudomonas azotoformans IAM 1603 is a novel L-amino acid amidase. Eur J Biochem 271:1465-75 (2004) PMID:15066172
